SynGO synapse annotation of Rpl10
Organism: Mus musculus
Type: Gene Ontology causal activity model
Rationale: 11/5/2018 Pim rule: NAS_CPLX_1 rationale: Ribosomes are present in the axonal compartment (Fig.1, RL22 used as marker protein using the RiboTag mouse line; electron and fluorescence microscopy) and protein translation is shown to occur in this compartment (PMID:27321671). RL10 is a generally accepted constituent of the ribosome. No functions of RL10 are known independent from the ribosomal complex. Inference to term "ribosome (GO:0005840)" part_of "presynapse (GO:0098793)" is trivial. C_ref CC: SynGO ID #1681 ("presynaptic ribosome") P_inf CC: SynGO ID #631 P_inf CC additional: - Distler et al.(2014), PMID:25211037, Table S1, prep:synapse Complex membership: RL10 protein is a fixed member of the 60S ribosomal subunit complex. - Shown in crystal structure (PMID:28138070, see Fig.1, name: ul16) - GO annotations to "structural constituent of ribosome (GO:0003735)" (ISO and IEA). Experimental description: Briefly adult mouse brains (2-16 months, 20 animals, 10 g wet weight) were homogenized ... p. 915

Annotated activities:
1. activity of Rpl10 [author statement without traceable support: PMID 16452087]
   occurs in: ribosome (part of presynapse) [PMID 16452087]

Gene products: Rpl10